# BSJ-03-123
Type: synthetic organic

Targets:
- cyclin dependent kinase 4 [CDK4] (inhibitor, inhibition; pIC50 7.0; human; PMID 30802347)
- cyclin dependent kinase 6 [CDK6] (inhibitor, inhibition; pIC50 7.4; human; PMID 30802347)